SynGO synapse annotation of Nrxn1
Organism: Mus musculus
Type: Gene Ontology causal activity model
Rationale: The authors use super-resolved tracking of a tagged Neurexin-1beta in live cultured hippocampal neurons. The results show that Neurexin-1beta sorts to presynaptic sites (Fig. 1), where it forms 1 to 2 nanoclusters per terminal while a dispersed population is additionally present in terminals (Fig. 1, 2, 3).. Experimental description: The neurexin-1beta construct was a gift from Alice Ting and cloned from mouse, see D. S. Liu et al., "Imaging trans-cellular neurexin-neuroligin interactions by enzymatic probe ligation," Plos One 8(2), e52823 (2013). 27/6/2017 Pim - Expert contacted authors on species of neurexin 1beta overexpression construct. Answer was: "Hi Thomas, Thank you for selecting our paper. Yes we got this construct from Alice Ting and it should be a mouse sequence. best, ingrid"
Gene products: Nrxn1

Annotated activities:
1. activity of Nrxn1 [PMID 27872870]
   occurs in: presynaptic membrane (part of hippocampal formation) [PMID 27872870]